Polr2j (MGI:MGI:109582)
Organism: Mus musculus
Type: Gene Ontology causal activity model

Annotated activities:
- Polr2j has protein binding; input Polr2c [PMID 9034305]
Other statements:
- Polr2j (located in nucleus) [PMID 16141233]
- Polr2j (part of RNA polymerase II, core complex) [PMID 9099876]